Organism: Homo sapiens
Source: Almen2009, classes

Members (5):
LRRC8A, LRRC8B, LRRC8C, LRRC8D, LRRC8E

Category: LRRC8;Other